A lipid-related gene of Macaca mulatta (LIPID MAPS Proteome Database).

KEGG pathways: Glycosphingolipid biosynthesis - lacto and neolacto series; Metabolic pathways
Reactome pathways: Asparagine N-linked glycosylation; Biosynthesis of the N-glycan precursor (dolichol lipid-linked oligosaccharide, LLO) and transfer to a nascent protein; Disease; Glycogen storage diseases; Glycosaminoglycan metabolism; Keratan sulfate biosynthesis; Keratan sulfate/keratin metabolism; MPS I - Hurler syndrome; MPS II - Hunter syndrome; MPS IIIA - Sanfilippo syndrome A; MPS IIIB - Sanfilippo syndrome B; MPS IIIC - Sanfilippo syndrome C; MPS IIID - Sanfilippo syndrome D; MPS IV - Morquio syndrome A; MPS IV - Morquio syndrome B; MPS IX - Natowicz syndrome; MPS VI - Maroteaux-Lamy syndrome; MPS VII - Sly syndrome; Metabolism; Metabolism of carbohydrates; Metabolism of proteins; Mucopolysaccharidoses; Myoclonic epilepsy of Lafora; Post-translational protein modification; Pre-NOTCH Expression and Processing; Pre-NOTCH Processing in Golgi; Sialic acid metabolism; Signal Transduction; Signaling by NOTCH; Synthesis of substrates in N-glycan biosythesis
GO function: beta-galactoside alpha-2,3-sialyltransferase activity (IEA)
GO process: cellular response to interleukin-6 (IEA); glycolipid metabolic process (IEA); oligosaccharide metabolic process (IEA); protein glycosylation (IEA)
GO component: extracellular vesicular exosome (IEA); integral component of Golgi membrane (IEA)
Domains: Glycosyl transferase, family 29; Sialyltransferase

Together, these records describe St3gal6, ST3 beta-galactoside alpha-2,3-sialyltransferase 6 (Macaca mulatta).